NELFCD (TH1-like (Drosophila))
Signalling relations curated in SPIKE. Organism: Homo sapiens.

- Member of: NELF complex (complex)
- Interacts with: SERF2 (IP) [PMID 16169070, 16713569]; COX4I1 (IP) [PMID 17353931]; ARAF (IP) [PMID 12620389, 16189514]; COX6C (IP) [PMID 17353931]; TTLL3 (Y2H) [PMID 16169070]; COX2 (IP) [PMID 17353931]; EIF4G1 (IP) [PMID 17353931]; HDAC11 (IP) [PMID 16169070]; RPS11 (IP) [PMID 17353931]; PHB2 (IP) [PMID 17353931]; CCAR2 (IP) [PMID 17353931]; MCM7 (IP) [PMID 17353931]; DNPEP (IP) [PMID 17353931]; NELFB (IP) [PMID 17353931]; COX6B1 (IP) [PMID 17353931]; GLUL (Y2H) [PMID 16169070]; EPRS1 (IP) [PMID 16169070]; COPB2 (IP) [PMID 17353931]; HYPK (Y2H) [PMID 16169070]; DNAJA1 (IP) [PMID 16169070]; COX5B (IP) [PMID 17353931]; FRMD5 (Y2H) [PMID 16169070]; ENDOV (Y2H) [PMID 16169070]; GSTM4 (IP) [PMID 16169070]; SMAD4 (IP) [PMID 15231748, 16189514]
- Interacts with: HIGD1A (IP) [PMID 17353931]; NELFE (IP) [PMID 17353931]; RPL24 (IP) [PMID 17353931]; RPS26 (IP) [PMID 17353931]; RPS14 (IP) [PMID 17353931]; AAMP (IP) [PMID 16169070]; MTA1 (IP) [PMID 16169070]; ARPC4 (IP) [PMID 16169070]; COX5A (IP) [PMID 17353931]